pyrroloquinoline quinone biosynthesis protein E coenzyme pqq synthesis protein E (pqqE, PA1989)

Organism: Pseudomonas aeruginosa PAO1
Location: Cytoplasmic
General function: cofactor biosynthetic process, pyrroloquinoline quinone biosynthetic process
Specific function: 4 iron, 4 sulfur cluster binding, iron-sulfur cluster binding, catalytic activity, metal ion binding